Benzo(a)pyrene
Peromyscus maniculatus, Comparative Toxicogenomics Database, MeSH D001564

Benzo(a)pyrene results in increased expression of protein:
- CYP1A1 (PMID 17934950)
